Left side:
- N(omega)-hydroxy-N(delta)-methyl-L-arginine [Nω-hydroxy-Nδ-methyl-L-argininium]: CHEBI:144929; formula C7H17N4O3, charge 1; SMILES CN(CCC[C@H]([NH3+])C(=O)[O-])C(=[NH2+])NO
- 2 x Fe(II)-[cytochrome b5]: GENERIC:10438; reactive part Fe(2+) (CHEBI:29033)
- 2 x H(+) [hydron]: CHEBI:15378; formula H, charge 1; SMILES [H+]
Right side:
- N(delta)-methyl-L-arginine [Nδ-methyl-L-argininium]: CHEBI:144928; formula C7H17N4O2, charge 1; SMILES CN(CCC[C@H]([NH3+])C(=O)[O-])C(N)=[NH2+]
- H2O [water]: CHEBI:15377; formula H2O, charge 0; SMILES O
- 2 x Fe(III)-[cytochrome b5]: GENERIC:10439; reactive part Fe(3+) (CHEBI:29034)
Reaction SMILES (left to right): CN(CCC[C@H]([NH3+])C(=O)[O-])C(=[NH2+])NO.[Fe+2].[Fe+2].[H+].[H+]>>CN(CCC[C@H]([NH3+])C(=O)[O-])C(N)=[NH2+].[Fe+3].[Fe+3].[H]O[H]
Status: approved, chemically balanced.

Literature: PMID:21029045

These participants make up RHEA:61712: N(omega)-hydroxy-N(delta)-methyl-L-arginine + 2 Fe(II)-[cytochrome b5] + 2 H(+) = N(delta)-methyl-L-arginine + 2 Fe(III)-[cytochrome b5] + H2O
